Melanocyte-Stimulating Hormones
Mus musculus, Comparative Toxicogenomics Database, MeSH D009074

Interactions in context:
- Melanocyte-Stimulating Hormones results in decreased expression of and results in decreased activity of PLD1 protein (PMID 14615486)
